Pathway figure: Mechanism of Development of Atherosclerosis and Cardiovascular Disease in Diabetes Mellitus.
Paper: Mechanism of Development of Atherosclerosis and Cardiovascular Disease in Diabetes Mellitus. Naoto Katakami. J Atheroscler Thromb. 2018 Jan 1;25(1):27-39. PMC5770221, F3
Text mining of the figure suggests these Homo sapiens genes: PRKCZ, PRKCA, PRKCI, PRKCQ, PRKCD, PRKD3, PRKCB, PRKCG, PRKCH, PRKCE

Caption: Role of the polyol pathway in the vascular damage.The activation of the polyol pathway induces vascular damage for the following reasons: (1) Fructose and its metabolites, e.g., triose phosphate, methylglyoxal, fructose 3-phosphate, and 3-deoxyglucosone, are potent glycating agents. When their production is accelerated, more AGEs are produced. (2) In the polyol pathway where NADPH is converted to NADP and NAD is converted to NADH, the depletion of NADPH decreases the production of reduced glutathione, which accelerates oxidative stress. (3) An increase in NADH levels induces an increase in glycerol-3-phosphate levels, which activates PKC.Abbreviations: SDH, sorbitol dehydrogenase; AGEs, advanced glycation end-products; PKC, protein kinase C.
